# GJA8
Organism: Homo sapiens
Protein name: Gap junction alpha-8 protein

Receptors in cell-cell communication lists:
GJA8 (Gap junction alpha-8 protein): listed by NeuronChatDB; Gap junction protein